Organism: Pseudomonas aeruginosa PAO1
Location: Unknown
Specific function: DNA binding

Protein: probable transcriptional regulator (PA4984)